PMID:18940925_LN_enabled by Ndc80 Mmus
Organism: Homo sapiens, Mus musculus
Type: Gene Ontology causal activity model
Gene products: NDC80, Ndc80, PLK1

Activities:
1. activity of Ndc80 [sequence orthology: PMID 18940925]
   is causally upstream of or within metaphase chromosome alignment [sequence orthology: PMID 18940925]
2. activity of Ndc80 [sequence orthology: PMID 18940925]
   is causally upstream of or within centrosome duplication [sequence orthology: PMID 18940925]
3. activity of Ndc80 [mutant phenotype: PMID 18940925]
   is causally upstream of or within mitotic cell cycle checkpoint signaling [mutant phenotype: PMID 18940925]
4. activity of NDC80 [mutant phenotype: PMID 18940925]
   is causally upstream of or within centrosome duplication [mutant phenotype: PMID 18940925]
5. activity of NDC80 [mutant phenotype: PMID 18940925]
   is causally upstream of or within metaphase chromosome alignment [mutant phenotype: PMID 18940925]
Other statements:
- NDC80 (active in centrosome) [direct assay: PMID 18940925]
- Ndc80 (active in centrosome) [direct assay: PMID 18940925]
- Ndc80 (active in kinetochore) [direct assay: PMID 18940925]
- PLK1 (active in centrosome) [direct assay: PMID 18940925]